D-GlcA-beta-(1->2)-D-Man-alpha-(1->3)-D-Glc-beta-(1->4)-D-Glc-alpha-1-diphospho-ditrans,octacis-undecaprenol
KEGG compound C19854

Properties
- Formula: C79H130O28P2
- Exact mass: 1588.8224
- Mol weight: 1589.80

Reactions
- UDP-glucuronate + D-Man-alpha-(1->3)-D-Glc-beta-(1->4)-D-Glc-alpha-1-diphospho-ditrans,octacis-undecaprenol <=> UDP + D-GlcA-beta-(1->2)-D-Man-alpha-(1->3)-D-Glc-beta-(1->4)-D-Glc-alpha-1-diphospho-ditrans,octacis-undecaprenol (R09732, EC 2.4.1.264)
- GDP-mannose + D-GlcA-beta-(1->2)-D-Man-alpha-(1->3)-D-Glc-beta-(1->4)-D-Glc-alpha-1-diphospho-ditrans,octacis-undecaprenol <=> GDP + D-Man-beta-(1->4)-GlcA-beta-(1->2)-D-Man-alpha-(1->3)-D-Glc-beta-(1->4)-D-Glc-alpha-1-diphospho-ditrans,octacis-undecaprenol (R09734, EC 2.4.1.251)

Classification
- Lipids > PR  Prenol lipids > PR03 Polyprenols > PR0303 Bactoprenol diphosphates

Cross-references
- PubChem: 135626321
